RHEA:77975: hexaprenyl diphosphate synthase (prenyl-diphosphate specific)

Enzyme classification: EC 2.5.1.158, hexaprenyl diphosphate synthase (prenyl-diphosphate specific)
Equation: 5 isopentenyl diphosphate + dimethylallyl diphosphate = all-trans-hexaprenyl diphosphate + 5 diphosphate
Participants:
- 5 x isopentenyl diphosphate [isopentenyl diphosphate(3−)]: CHEBI:128769; formula C5H9O7P2, charge -3; SMILES C=C(C)CCOP(=O)([O-])OP(=O)([O-])[O-]
- dimethylallyl diphosphate [prenyl diphosphate(3−)]: CHEBI:57623; formula C5H9O7P2, charge -3; SMILES CC(C)=CCOP(=O)([O-])OP(=O)([O-])[O-]
- all-trans-hexaprenyl diphosphate [all-trans-hexaprenyl diphosphate(3−)]: CHEBI:58179; formula C30H49O7P2, charge -3; SMILES CC(C)=CCC/C(C)=C/CC/C(C)=C/CC/C(C)=C/CC/C(C)=C/CC/C(C)=C/COP(=O)([O-])OP(=O)([O-])[O-]
- 5 x diphosphate [diphosphate(3−)]: CHEBI:33019; formula HO7P2, charge -3; SMILES O=P([O-])([O-])OP(=O)([O-])O
Reaction SMILES (left to right): C=C(C)CCOP(=O)([O-])OP(=O)([O-])[O-].C=C(C)CCOP(=O)([O-])OP(=O)([O-])[O-].C=C(C)CCOP(=O)([O-])OP(=O)([O-])[O-].C=C(C)CCOP(=O)([O-])OP(=O)([O-])[O-].C=C(C)CCOP(=O)([O-])OP(=O)([O-])[O-].CC(C)=CCOP(=O)([O-])OP(=O)([O-])[O-]>>CC(C)=CCC/C(C)=C/CC/C(C)=C/CC/C(C)=C/CC/C(C)=C/CC/C(C)=C/COP(=O)([O-])OP(=O)([O-])[O-].O=P([O-])([O-])OP(=O)([O-])O.O=P([O-])([O-])OP(=O)([O-])O.O=P([O-])([O-])OP(=O)([O-])O.O=P([O-])([O-])OP(=O)([O-])O.O=P([O-])([O-])OP(=O)([O-])O
Status: approved, chemically balanced.
Cross-references: MetaCyc RXN-24161

Enzymes curated in Swiss-Prot (3 proteins, 3 organisms):
- Colletotrichum gloeosporioides (Anthracnose fungus) (Glomerella cingulata): GCG54_00000376, Colleterpenol synthase (A0A8H4CUY8; physiological direction left-to-right; experimental; PMID:35650436)
- Macrophomina phaseolina (strain MS6) (Charcoal rot fungus): MPH_02178, Macrophomene synthase (K2SUY0; physiological direction left-to-right; experimental; PMID:35650436)
- Talaromyces verruculosus (Penicillium verruculosum): Talaropentaene synthase (P9WER5; physiological direction left-to-right; experimental; PMID:35650436)

Literature: PMID:35650436
